Organism: Paramagnetospirillum magneticum (strain ATCC 700264 / AMB-1) (Magnetospirillum magneticum)

Member: Glycogen synthase, gene glgA (amb2111), UniProt Q2W5G0, EC 2.4.1.21
  [(1->4)-alpha-D-glucosyl](n) + ADP-alpha-D-glucose = [(1->4)-alpha-D-glucosyl](n+1) + ADP + H(+) [RHEA:18189]
  Evidence for the pathway: by sequence model
Member: 1,4-alpha-glucan branching enzyme GlgB, gene glgB (amb3065), UniProt Q2W2Q6, EC 2.4.1.18
  Transfers a segment of a (1->4)-alpha-D-glucan chain to a primary hydroxy group in a similar glucan chain.
  Function: Catalyzes the formation of the alpha-1,6-glucosidic linkages in glycogen by scission of a 1,4-alpha-linked oligosaccharide from growing alpha-1,4-glucan chains and the subsequent attachment of the oligosaccharide to the alpha-1,6 position.
  Evidence for the pathway: by sequence model
Member: Glucose-1-phosphate adenylyltransferase, gene glgC (amb2110), UniProt Q2W5G1, EC 2.7.7.27
  alpha-D-glucose 1-phosphate + ATP + H(+) = ADP-alpha-D-glucose + diphosphate [RHEA:12120]
  Evidence for the pathway: by sequence model

Pathway: glycogen biosynthesis (glycan biosynthesis) in Paramagnetospirillum magneticum (strain ATCC 700264 / AMB-1) (Magnetospirillum magneticum).
